MNXR115906: phosphoribosylglycinamide formyltransferase 1

Reaction: N(2)-formyl-N(1)-(5-phospho-beta-D-ribosyl)glycinamide (MNXM1094915) + a tetrahydrofolate (MNXM13027) = N(1)-(5-phospho-beta-D-ribosyl)glycinamide (MNXM1104522) + an N10-formyltetrahydrofolate (MNXM8615)
Not balanced or not checked.
Compounds:
- N(2)-formyl-N(1)-(5-phospho-beta-D-ribosyl)glycinamide (MNXM1094915; chebi:147286), C8H13N2O9P, charge -2, SMILES O=CNCC(=O)N[C@@H]1O[C@H](COP(=O)([O-])[O-])[C@@H](O)[C@H]1O
- a tetrahydrofolate (MNXM13027; metacycM:THF-GLU-N), C19H21N7O5*, charge -1, SMILES [*]C(=O)CC[C@H](NC(=O)C1=CC=C(NC[C@H]2CNC3=C(N2)C(=O)NC(N)=N3)C=C1)C(=O)[O-]
- N(1)-(5-phospho-beta-D-ribosyl)glycinamide (MNXM1104522; chebi:143788), C7H14N2O8P, charge -1, SMILES [NH3+]CC(=O)N[C@@H]1O[C@H](COP(=O)([O-])[O-])[C@@H](O)[C@H]1O
- an N10-formyltetrahydrofolate (MNXM8615; metacycM:FORMYL-THF-GLU-N), C20H21N7O6*, charge -1, SMILES [*]C(=O)CC[C@H](NC(=O)C1=CC=C(N(C=O)C[C@H]2CNC3=C(N2)C(=O)NC(N)=N3)C=C1)C(=O)[O-]
EC numbers: 2.1.2.2 (phosphoribosylglycinamide formyltransferase 1)

The same reaction in each source database:
- MetaCyc GART-RXN: an N10-formyltetrahydrofolate + N1-(5-phospho-beta-D-ribosyl)glycinamide <=> a tetrahydrofolate + N2-formyl-N1-(5-phospho-beta-D-ribosyl)glycinamide + H+
- ModelSEED rxn43869: GAR + FORMYL-THF-GLU-N = H+ + N-Formyl-GAR + THF-GLU-N
